Gentamicins (part 2 of 5)
Rattus norvegicus, Comparative Toxicogenomics Database, MeSH D005839

- Slc25a3, Slc25a36, Slc25a4, Slc25a5, Slc28a2, Slc31a2, Slc35a4, Slc35a5, Slc35b1, Slc35b2, Slc35b3, Slc35c1, Slc38a2, Slc38a7, Slc39a10, Slc43a2, Slc44a2, Slc49a4, Slc4a11, Slfn2, Slfn3, Slfn9, Slpi, Smad2, Smad4, Smarca4, Smarca5, Smarcb1, Smc2, Smc3, Smc6, Smchd1, Smpd1, Smpd2, Smpdl3b, Smu1, Smurf2, Smyd2, Snapin, Snrpb, Snrpb2, Snrpc, Snrpe, Snrpf, Snrpg, Snx1, Snx2, Snx25, Snx27, Snx5, Son, Sorl1, Sox4, Sp1, Spart, Spc24, Spast, Spn, Sppl2a, Spta1, Sptbn1, Sptlc2, Sra1, Srp14, Srp19, Srp68, Srpk2, Srpra, Srprb, Srr, Srrm2, Srsf1, Srsf9, Srxn1, Ss18, Ssb, Ssbp1, Ssr3, Ssx2ip, St6gal1, Stag2, Stat1, Stat2, Stat3, Stat4, Stip1, Stk10, Stk17b, Stk38, Stmn1, Stoml3, Stub1, Stx4, Sub1, Sucla2, Suclg1, Suclg2, Suds3, Sumo2, Sun2, Supt16h, Supt6h, Surf2, Surf6, Svil, Syncrip, Synj1, Sypl1, Tab2, Tada2b, Taf1, Taf9, Tagln2, Tank, Tap1, Tardbp, Tars1, Tax1bp3, Tbc1d10c, Tbc1d14, Tbc1d15, Tbca, Tbcd, Tbce, Tbk1, Tbrg1, Tbrg4, Tcea1, Tcerg1, Tcf12, Tcf20, Tcf4, Tcf7, Vps72, Tcp1, Tcrb, Tent4b, Terf2ip, Tex10, Tfam, Tfb2m, Tg, Tgfb2, Tgfbr2, Tgif1, Tgoln2, Thbs1, Thg1l, Thumpd1, Tial1 (PMID 22061828)
- Tifa, Timm13, Tiparp, Tkt, Tle4, Tlk1, Tlnrd1, Tm6sf1, Tm9sf1, Tm9sf4, Tma7, Tmbim4, Tmed2, Tmem179b, Tmem19, Tmem229b, Tmem43, Tmem87b, Tmpo, Tmsb10, Tmsb15b2, Tmsb4x, Tmx1, Tnfaip8, Tnfaip8l2, Tnfrsf14, Tnfrsf1a, Tnfrsf26, Tnfrsf9, Tnks2, Tnrc6a, Tomm70, Tomm20, Tomm5, Tor1aip1, Tp53, Tpm3, Tpm4, Tpmt, Tpp1, Tpp2, Tpr, Tra2b, Traf7, Trappc3, Trim25, Trim27, Trim28, Trim35, Trim6, Trim8, Trip12, Trnt1, Trpv4, Tsc22d2, Tsnax, Tspan32, Ttc13, Ttc17, Ttc3, Ttpal, Tubb5, Tufm, Tut4, Txk, Txnip, Tyrobp, Uba2, Ube2d2, Ube2e2, Ube2e3, Ube2g1, Ube2i, Ube2j1, Ube2l6, Ube3a, Ubfd1, Ubl3, Ubp1, Ubqln1, Ubr5, Ubxn4, Uchl3, Ugdh, Uggt1, Ugp2, Uhrf2, Umps, Unc119, Unc119b, Unc45a, Unc50, Uqcrfs1, Usp1, Usp14, Usp24, Usp3, Usp33, Usp39, Usp48, Usp7, Uspl1, Utp3, Utp4, Vamp8, Vasp, Vdac2, Vdac3, Vim, Vps13b, Vps29, Vps4b, Wars1, Wdr12, Wdr37, Wdr5, Wipf1, Wnk1, Wtap, Xpa, Xpc, Xpo6, Xpot, Xrn2, Xylt2, Yars1, Ythdc1, Ythdf1, Ythdf2, Ythdf3, Ywhab, Ywhae, Ywhag, Ywhaq, Yy1, Zap70, Zbp1, Zbtb14, Zbtb2, Zbtb4, Zc3h11a, Zc3h7a, Zcchc7, Zdhhc18, Zdhhc20, Zdhhc7, Zeb1, Zfp26, Zfp260, Zfp266 (PMID 22061828)
- Zfp330, Zfp36, Zfp36l1, Zfp36l2, Zfp386, Zfp638, Zfp91, Zfr, Zmiz1, Zmynd11, Zfp148, Zfp292, Zfp496, Zfp644, Znrf1, Znrf2, Zpr1, Zscan26, Zswim6 (PMID 22061828)
- Akr1d1, Bcl2l2, Calr, Canx, Cyp1a1, Cyp1b1, Ddit3, Gsr, Gsta2, Hmox1, Hspa1b, Jun, Pdia4, Rara (PMID 18172885)
- C1qa, C1qb, C1qc, C1r, C1s, C2, C3, C5ar1, Cfh, Cfi (PMID 21081137)
- Bmp1, Cp, Ctss, Igfbp1, Mgp (PMID 18289764)
- Des, Fabp3, Il1b, Keap1, Nes (PMID 38056816)
- Clu, Havcr1, Lcn2, Tnfrsf12a (PMID 17636248)
- Hif1a, Slc2a2, Slc2a9 (PMID 18656965)
- Mir155, Mir18a, Mir21 (PMID 22705808)
- Nppa, Nppb, Nppc (PMID 17312373)
- Hspa5, Xbp1 (PMID 17567590)
- Grin1 (PMID 15200423)
- Hspa1a (PMID 17043427)
- Rela (PMID 30458643)
- Spp1 (PMID 11231351)
- Tnf (PMID 20623750)
- Tsg101 (PMID 25339697)

Gentamicins results in decreased expression of mRNA:
- 4933427D14Rikl, A2m, Aacs, Abca2, Abca3, Abcc10, Abcd2, Abcd3, Abcg3l1, Abcg3l3, Abhd1, Abhd15, Abhd18, Abhd6, Abhd8, Abi2, Abtb1, Acaa2, Acaca, Acadsb, Accs, Ace, Ackr3, Acot11, Acp2, Acp3, Acsf2, Actb, Acvr1, Acvr1b, Acvr2b, Acy3, Mapda, Adam12, Adam19, Adam1a, Adamts20, Adamts4, Adamts9, Adamtsl3, Adarb1, Adck2, Add3, Adgre5, Adgrl1, Ado, Afap1l1, Afap1l2, Aftph, Agap2, Aggf1, Ago2, Agpat2, Agrn, Agtr1a, Agtrap, Aifm1, Aimp2, Ak4, Akap17b, Akap5, Akap7, Akr1c19, Alad, Aldh3a1, Aldh3a2, Alg6, Alg8, Alkbh4, Alms1, Alx3, Alx4, Amacr, Amer1, Amigo1, Amigo2, Amz1, Anapc10, Anapc13, Anapc4, Angptl2, Ankle1, Ankra2, Ankrd13d, Ankrd26, Ankrd35, Ankrd42, Ankrd49, Ankrd52, Ankrd53, Antxr1, Anxa10, Ap1ar, Ap3m1, Ap4m1, Ap5b1, Apbb1, Apex2, Apip, Aplf, Apoa5, Apoc1, Apol11a, Apol3l1, Aqp1, Arap1, Arel1, Arf5, Arg1, Arhgap31, Arhgap35, Arhgef11, Arhgef26, Arhgef33, Arhgef39, Arl10, Arl14ep, Arl5a, Arl6, Armc1, Armc10, Armcx4, Armh4, Arpc5l, Arpin, Arpp19, Arr3, Arrb1, Arrb2, Arsg, Asb12, Asb13, Asb7, Asb8, Ascl4, Asf1b, Asnsd1, Asph, Aspm, Atf7, Atf7ip2, Atg16l1, Atg4c, Atl3, Atm, Atoh8, Atp10b, Atp1a1, Atp1a3, Atp2a3 (PMID 33387578)
- Atp2b4, Atp4a, Atp5mc2, Atp5pf, Atp5po, mt-Atp6, mt-Atp8, Atpaf1, Atrnl1, Atxn7l3, Aurkc, Azgp1, B3galnt1, B3gnt2, B3gnt8, B4galt4, B4galt6, B4galt7, B4gat1, B9d1, B9d2, Bace1, Bahcc1, Bambi, Bbs10, Bbs12, Bbs5, Bcam, Bckdk, Bcl2l11, Bcl2l12, Bcl9, Bco1, Bcorl1, Bend3, Bend5, Bet1l, Bicra, Bin1, Birc5, Bivm, Blcap, Blmh, Bloc1s3, Bltp2, Blzf1, Bmf, Bmp4, Bmx, Bmyc, Boc, Bod1l1, Bora, Borcs7, Bphl, Bpnt2, Brat1, Brca1, Brca2, Brcc3, Brd3, Brf1, Brme1, Brms1l, Btbd17, Btbd3, Btbd6, Btd, Btf3l4, Bud31, C11h3orf70, C13h1orf105, C15h8orf58, C16h19orf44, C17h5orf24, C17h7orf25, Clmb, C1d, C1h11orf24, C1h11orf98, C1h19orf47, C1h9orf85, C1qtnf1, C1qtnf6, C2cd3, C2cd4c, C2cd4d, Miso1, C2h5orf34, C3, C5ar2, C5h1orf174, C5h1orf210, C5h1orf216, C5h1orf50, C7h8orf76, C8h11orf71, C8h15orf61, C9h2orf69, Cage1, Calcoco1, Calhm2, Calhm5, Calm3, Calml3, Calml4, Camkk2, Camsap3, Camta2, Cand2, Cant1, Capn12, Capn3, Capn8, Ca5a, Card10, Card6, Carf, Carmil3, Cars2, Golm2, Casd1, Caskin2, Casp3, Casp6, Casp8ap2, Castor2, Catip, Cavin1, Cavin2, Cbfb, Cbr3, Cbr4, Cbx1, Cbx2, Cbx3, Cbx6, Cbx7, Ccbe1, Ccdc102a, Ccdc106, Ccdc125, Ccdc127, Ccdc14, Drc12, Ccdc157, Ccdc159, Ccdc160, Ccdc17, Ccdc181 (PMID 33387578)
- Ccdc28b, Ccdc30, Ccdc32, Ccdc39, Ccdc51, Ccdc71, Ccdc74a, Ccdc8, Ccdc80, Ccdc82, Ccdc88b, Ccdc92, Ccdc9b, Ccn3, Ccna2, Ccne1, Ccne2, Ccng2, Ccnjl, Ccnq, Ccny, Ccp110, Ccr10, Ccsap, Cd1d1, Cd200r1, Cd248, Cd2bp2, Cd302, Cd37, Cd38, Cd40, Cd53, Cd9, Cd99l2, Cd99l4, Cdc25a, Cdc26, Cdc42ep2, Cdc42ep4, Cdc42ep5, Cdc6, Cdca4, Cdca7, Cdca7l, Cdcp1, Cdin1, Cdip1, Cdk1, Cdkl4, Cdon, Cdx2, Cebpe, Celf5, Celsr1, Celsr2, Cemip, Cemip2, Cenpa, Cenpf, Cenpl, Cep131, Cep15, Cep162, Cep164, Cep68, Cep70, Cep78, Cep85l, Cep97, Cercam, Cerk, Cers4, Ces4a, Cetn4, Cfap276, Cfap410, Cfap69, Cfap77, Cggbp1, Cgn, Chac2, Chad, Chaf1a, Champ1, Chd1l, Chd8, Chmp1a, Chmp4c, Chmp6, Chpf2, Chrna7, Chst10, Chst14, Chst2, Chst4, Chst7, Chsy1, Chtf8, Ciita, Cilp, Cinp, Cisd3, Cish, Cit, Ckap2, Ckap2l, Ckap4, Clcc1, Clcn2, Cldn12, Cldn19, Clec3b, Clec4a1, Clec5a, Clic3, Clip2, Clip3, Clip4, Cln6, Clspn, Ift38, Cmc1, Cmklr1, Cmpk1, Cmss1, Cmtm3, Cmtm4, Cnbd2, Cndp1, Cnep1r1, Cnn2, Cnnm3, Cnot8, Cnp, Cnrip1, Cntln, Cntnap1, Coa4, Coa5, Cog1, Cog8, Col16a1, Col18a1, Col1a2, Col3a1, Col5a1, Col5a3, Col8a2, Commd10 (PMID 33387578)
- Commd5, Coq4, mt-Co1, Cox16, mt-Co2, Cox20, mt-Co3, Cpap, Cplane2, Cplx2, Cpne2, Cpne3, Cpped1, Cpt1a, Cpt2, Cptp, Cpxm1, Creb3l1, Crip3, Crmp1, Crnkl1, Crp, Crtc3, Csdc2, Csk, Csrp2, Ctbp2, Ctdsp1, Ctdspl, Ctnnbip1, Cttnbp2nl, Ctu1, Ctxn1, Cul7, Cwf19l1, Cxcl13, Cxcl17, Cxcr5, Cxxc5, Cyb561, Cyb561a3, Cyb561d2, Cyb5a, Cyb5r2, Cybb, Cybrd1, Cyfip1, Cyp11b1, Cyp11b2, Cyp11b3, Cyp26b1, Cyp2r1, Cyp2t1, Cyp2u1, Cyp4f17, Cyp51, Cysltr1, mt-Cytb, D2hgdh, Dact2, Dad1, Dag1, Dagla, Daglb, Dalrd3, Dapk1, Dars2, Dbi, Dbil5, Dbn1, Dbndd1, Dbndd2, Dcaf12l2, Dcaf4, Dcbld1, Dchs1, Dck, Dcp2, Dcst1, Dctd, Dctn5, Dcun1d2, Dda1, Ddc, Ddx28, Degs1l2, Dek, Dennd11, Dennd2a, Dennd2d, Dennd3, Dffa, Dffb, Dgcr2, Dgcr8, Dhcr24, Dhcr7, Dhrs13, Dhrs4, Dhrs7, Dhx32, Dhx33, Dhx35, Dicer1, Disp1, Dlg3, Dlg5, Dlx1, Dlx4, Dlx5, Dlx6, Dmac1, Dmkn, Dmtn, Dmxl2, Dnajc14, Dnajc16, Dnajc24, Dnajc28, Dnajc30, Dnali1, Dnm1, Dnmt3a, Dock11, Dok1, Dolk, Dorip1, Doxl2, Dpep1, Dpep3, Dpm3, Dpp3, Dpp8, Dpy19l1, Dpy19l3, Dpy19l4, Dpysl2, Drosha, Dsel, Dst, Dtd2, Dtwd1, Dtx3l, Dtx4, Dus1l, Dus4l, Dusp11, Dusp18, Dusp19, Dvl3 (PMID 33387578)
- Dync2i1, Dyrk1b, Dyrk2, Dzank1, Dzip1, E2f1, E2f2, E2f3, E2f7, E2f8, Ebf3, Ebp, Ecsit, Edem3, Eef1akmt1, Eef1d, Eef2kmt, Eeig1, Drc8, Efna4, Efna5, Efnb2, Egfl8, Egln1, Egln3, Ehd2, Ehd3, Eid1, Eid2, Eif1ad, Eif2ak4, Eif3k, Elac1, Elavl2, Elf2, Elfn1, Elk3, Elk4, Elmod2, Elmod3, Elob, Elof1, Elovl1, Elp2, Elp6, Eme1, Eme2, Emilin1, Emp2, Emx2, Enc1, Endog, Eng, Enkd1, Eno3, Enpp2, Enpp4, Entpd1, Entpd7, Entr1, Entrep3, Ep400, Epb41l3, Epb41l4a, Epb42, Epcip, Ephb2, Ephb4, Ephx1, Epm2aip1, Epn3, Epop, Eppin, Epsti1, Erap1, Erbb2, Ercc1, Ercc6l, Erg28, Erlin2, Ermn, Erp29, Esco1, Espn, Esrp2, Esyt3, Etfbkmt, Etfdh, Etfrf1, Etnk2, Etv1, Eva1a, Eva1b, Evpl, Exo5, Exoc1, Exoc3l4, Exoc7, Exoc8, Exog, Exosc3, Exosc4, Extl2, Extl3, Eya3, Faah, Faap100, Faap24, Fadd, Fads1, Fads2, Fahd1, Faim, Fam111a, Tcaf2, Fam117b, Siral2, Fam120a, Fam149a, Fam168a, Fam171a2, Fam181b, Tasor, Fam20b, Mims1, Mims2, Fam222b, Fam241b, Fam3d, Fam43b, Sack1b, Sack1d, Lratd2, Fam8a1, 4921524L21Rikl2, Fan1, Fancf, Fasn, Faxc, Fblim1, Fbln2, Fbn1, Fbn2, Fbp1, Fbp2, Fbxl18, Fbxl20, Fbxl21, Fbxl4, Fbxl8 (PMID 33387578)
- Fbxo21, Fbxo41, Fbxo46, Fbxo5, Fbxw2, Fcho1, Fdft1, Fem1b, Fen1, Fgd1, Fgf12, Fgf22, Fgf5, Fgfbp1, Fgfbp3, Fgfr2, Fgfr3, Fgfrl1, Fhip2a, Fhl1, Fhl3, Fignl1, Fjx1, Fkbp7, Fkrp, Fli1, Flrt1, Fmnl1, Fmo4, Fndc1, Foxd2, Foxe1, Foxf1, Foxm1, Foxo1, Foxo4, Foxp1, Foxp4, Foxs1, Fras1, Frem1, Frem2, Frg1, Frg1-ps1, Frs3, Fsbp, Fst, Fundc1, Fuom, Furin, Fut4, Fut7, Fut8, Fxn, Fxyd1, Fxyd3, Fzd1, Fzd2, Fzd3, Fzd4, Fzd6, Fzd7, G3bp2, G4, Gabra1, Galns, Galnt1, Galnt12, Galnt16, Galnt17, Galntl5, Galr2, Gan, Gapvd1, Gas1, Gas2l1, Gas7, Gatd1, Gatm, Gba1, Gbp3, Gcc2, Gcdh, Gckr, Gdf3, Gdpd2, Gdpd5, Gemin7, Gemin8, Gfod2, Gfus, Ggact, Ggh, Ggta1, Gid4, Gid8, Gigyf1, Gimap9, Gin1, Gins2, Gins3, Gins4, Gipc3, Gja4, Gjc1, Gjc2, Glg1, Gli2, Gli4, Glipr2, Glis2, Glrx, Glt8d1, Gml, Gmnn, Gmppb, Gmpr, Gnaz, Gnb1l, Gnb4, Gne, Golgb1, Golm1, Golph3l, Got1l1, Gp1bb, Gpank1, Gpat4, Gpr132, Gpr153, Gpr157, Gpr162, Gpr180, Gpr21, Gpr27, Gpr37, Gpr37l1, Gprasp3, Gprc5c, Gps2, Tamalin, Grb10, Greb1l, Grhl2, Grhl3, Grin2d, Grk5, Gskip, Gsta5, Gtf2a1 (PMID 33387578)
- Gtf2b, Gtf2h3, Gtf2i, Gtf3a, Gucd1, Guf1, Gxylt1, Gxylt2, H3f3a, H3f3c, Hacd2, Hacd3, Hacd4, Hadh, Haghl, Hapstr2, Haspin, Haus1, Hddc2, Heatr4, Hells, Herc2, Hhatl, Hhipl1, Hibch, Hip1, Hipk2, Hira, Hmg20b, Hmgb2, Hmgb2l1, Hmgb2-ps6, Hmgb3, Hmgcr, Hmgcs1, Hmgcs2, Hmgxb4, Hmox2, Hmx2, Hnrnpa1, Hnrnpr, Homez, Hoxa10, Hoxa6, Hoxa7, Hoxb5, Hoxb6, Hoxc4, Hoxd10, Hoxd13, Hoxd9, Hp1bp3, Hps6, Hr, Hrct1, Hs6st1, Hsh2d, Hspa2, Hspb7, Htr1b, Htr4, Hyal2, Iba57, Ibtk, Icam2, Ice1, Cilk1, Icoslg, Id1, Idnk, Ier5l, Iffo1, Ifi44, Ift140, Ift22, Ift25, Ift70a1, Ift70b, Ift88, Iftap, Igbp1, Igf2, Igf2r, Igfbp2, Igip, Iglon5, Igsf11, Igsf3, Igsf6, Igsf9, Igsf9b, Ikbip, Ikbke, Ikzf1, Il15, Il17b, Il18, Il1r1, Il1rn, Il20rb, Il22ra2, Imp3, Impa2, Ing5, Inha, Inip, Inka2, Ino80b, Ino80c, Inpp1, Inpp5b, Inpp5e, Insig2, Insyn1, Insyn2a, Ints7, Ints9, Ip6k3, Ipmk, Ipp, Drc10, Iqce, Drc9, Irak4, Ireb2, Irs1, Isca1, Islr, Isoc1, Itga11, Itga6, Itgae, Itgb3, Itgb4, Itih4, Itm2a, Itpka, Itpkb, Itpripl1, Itpripl2, Ivns1abp, Izumo4, Jade2, Jakmip2, Jph4, Jpt1, Jrk, Kank2, Kank4, Kat14 (PMID 33387578)
- Kat2a, Kazald1, Kbtbd11, Kbtbd3, Kbtbd4, Kbtbd6, Kcna4, Kcnb1, Kcnd1, Kcne2, Kcne3, Kcnh2, Rerg, Kcnj14, Kcnj9, Kcnk12, Kcnk13, Kcnk18, Kcnrg, Kcns3, Kctd14, Kctd15, Kctd2, Kctd7, Kdelr1, Kdelr2, Kdelr3, Kdm4a, Keap1, Khdrbs1, Khsrp, Kiaa1549, Kiaa1958, Kics2, Kif19, Kifbp, Kif28, Kif2c, Kif3b, Kif3c, Kifc1, Kiz, Klf12, Klhdc8a, Klhl17, Klhl20, Klhl23, Klhl25, Klhl28, Klhl3, Klhl8, Klk10, Klk14, Klk6, Klrg2, Knl1, Knop1, Knstrn, Kpna2, Krabd3, Krcc1, Krt15, Krt19, Krt35, Krt76, Kyat3, Lad1, Lamb1, Laptm4a, Layn, Lbh, Lca5, Lcmt2, Lcn12, Ldb1, Ldlrad4, Ldlrap1, Leng8, Leng9, Leprot, Lfng, Lgals1, Lgalsl, Lgi2, Lgi4, Lgr4, Lhx4, Lifr, Limch1, Limd1, Limd2, Lingo1, Lins1, Lipe, Lipt1, Lipt2, Lix1l, Lmnb1, Lmntd2, Lnpep, Lnx2, Lox, Lpar6, Lpcat1, Lpgat1, Lrfn3, Lrp1, Lrp5, Lrr1, Lrrc14, Lrrc20, Lrrc27, Lrrc29, Lrrc39, Lrrc47, Lrrc56, Lrrc57, Lrrc61, Lrrc71, Lrrc75a, Lrrc75b, Lrrc8c, Lrrc8e, Lrrk1, Lrrn4, Lrrn4cl, Lsp1, Ltbp2, Ltbp3, Lurap1, Lxn, Lyplal1, Lyrm2, Lyrm7, Lysmd2, Lysmd4, Lztfl1, Lzts1, Macroh2a2, Maf1, Mageb16, Magec2l1, Maged2, Mageh1, Magix, Malsu1, Mamstr, Man1a2, Man1c1, Manea, Map2k6 (PMID 33387578)
- Map3k1, Map3k10, Map3k4, Map3k5, Map3k9, Map4k1, Map4k2, Map4k3, Map9, Mapk14, Mapt, Marchf2, Marcks, Marveld1, Mat2a, Matn2, Mbd4, Mblac1, Mblac2, Mbnl3, Mboat1, Mbtps1, Mcee, Mcm2, Mcm7, Mcts1, Mdfi, Mdga1, Mecom, Med11, Med22, Med29, Medag, Megf6, Megf9, Men1, Mettl18, Mettl21a, Mettl26, Mettl4, Mex3b, Mfap3, Mfap3l, Mfap4, Mfsd12, Slc33a2, Slc60a2b, Mfsd6, Mfsd8, Slc67a2, Mgarp, Mgat2, Mgat3, Mgat4d, Mgp, Mical1, Micall2, Mief2, Milr1, Mindy1, Mink1, Mios, Mis12, Mis18bp1, Misp, Mkrn3, Mkx, Mlec, Mllt3, Mlst8, Mlxip, Mmab, Mmd, Mmp14, Mmp16, Mmp28, Mmut, Mn1, Mob1b, Mob3a, Mob3b, Mob3c, Mocs3, Mogat2, Mogs, Mon1b, Morn2, Mov10, Mpst, Mpzl2, Mrc2, Mrm2, Mrnip, Mrpl12, Mrpl2, Mrpl21, Mrpl23, Mrpl30, Mrpl32, Mrpl34, Mrpl36, Mrpl40, Mrpl41, Mrpl41l1, Mrpl44, Mrpl49, Mrpl51, Mrps11, Mrps35, Irag1, Msantd1, Msantd4, Msc, Msh6, Msl1, Mta1, Mtap, Mterf4, Mthfs, Mtif3, Mtmr7, Mtres1, Mtrf1, Mtrfr, Mtrr, Mtus2, Mustn1, Mvb12b, Mvk, Mxd4, Mycbp, Mylk, Mylk2, Myo19, Myo9b, Myocd, Myorg, Mypop, Myrf, Mzf1, Mzt2, N4bp2, N4bp3, Naa20, Naa38, Naa40, Naa60, Nacc1, Nacc2, Nanos3 (PMID 33387578)
- Nanp, Narf, Nasp, Nat1, Nat8f1, Nat8f4, Nat8f5, Nav1, Ncam1, Ncf2, Nck1, Nck2, Ncoa2, Ncoa5, Ncor2, Ncs1, mt-Nd1, mt-Nd2, mt-Nd3, mt-Nd4, mt-Nd4l, mt-Nd5, mt-Nd6, Ndc1, Ndor1, Ndst1, Ndst2, Ndufaf1, Ndufb7, Ndufv1, Ndufv3, Necab3, Nedd1, Nefh, Nefl, Neil1, Nek3, Nek4, Nek6, Rmp64, Neto2, Neu3, Neurl1b, Nfatc2, Nfe2l3, Nfia, Nfib, Nfix, Nherf2, Nicn1, Nicol1, Nid1, Nin, Nipa1, Nipa2, Nipal3, Nipsnap2, Nipsnap3b, Nkd1, Nkx2-1, Nlrp1a, Nme7, Nmnat1, Nmnat2, Nmral1, Nol12, Nol4l, Nono, Nopchap1, Notch3, Nova1, Npr1, Npr3, Nprl2, Nprl3, Nqo2, Nr2c2, Nr2f6, Nr5a1, Nradd, Nras, Nrbf2, Nrbp2, Nrep, Nrgn, Nrip1, Nrk, Nrm, Nrp2, Nrxn2, Nt5c2, Nt5c3a, Ntf3, Ntf4, Ntn3, Ntn4, Ntng2, Nuak1, Nudt1, Nudt12, Nudt13, Nudt14, Nudt16, Nudt2, Nudt22, Nudt7, Nxf2, Nxpe2, Nxpe3, Nxph4, Nxt1, Nynrin, Oaz2, Obsl1, Ocln, Odad4, Ogfod2, Ogt, Olfml2a, Olfml3, Oma1, Oprk1, Or10al7, Orc1, Ormdl1, Osbpl7, Oscp1, Osgepl1, Ost4, Otulinl, Oxld1, Oxsm, P2ry1, P3h3, P3h4, Pabir2, Pabpc4l, Pafah2, Pagr1, Pak6, Palb2, Pald1, Palldl1, Palm, Pank1, Pank3, Papss2, Paqr4, Paqr7, Paqr8 (PMID 33387578)
- Pard6a, Parg, Parp14, Parp16, Parp8, Parp9, Pars2, Patz1, Paxip1, Pbk, Pbrm1, Pbx1, Pbx2, Pcdh18, Pcdh19, Pcdh7, Pcdha10, Pcdha11, Pcdha12, Pcdha13, Pcdha4, Pcdha6, Pcdha7, Pcdha8, Pcdha9, Pcdhac1, Pcdhac2, Pcdhb10, Pcdhb19, Pcdhb2, Pcdhb21, Pcdhb22, Pcdhb3, Pcdhb5, Pcdhgb6, Pced1b, Pcgf2, Pcmtd2, Pcnx3, Pctp, Pcyox1, Pcyox1l, Pdcd4, Pdcd7, Pde3b, Pdf, Pdik1l, Pdk2, Pdlim2, Pdlim4, Pdpr, Pdxp, Pdzd2, Pdzd9, Pear1, Peli2, Perm1, Pex11a, Pex16, Pex2, Pex6, Pfdn5, Pfkfb1, Pfkl, Pfn1, Pgap3, Pgls, Pgp, Pgpep1, Phactr4, Pheta1, Pheta2, Phf12, Phf19, Phf21a, Phka1, Phldb1, Phtf1, Phtf2, Pi15, Pigc, Pigh, Pigm, Pign, Pigp, Pigw, Pih1d1, Pik3c3, Pik3r2, Pik3r4, Pip4k2b, Pip5k1c, Piwil4, Pkd1, Pkd1l2, Pkdcc, Pla2g2a, Pla2g2d, Pla2g5, Plagl1, Plagl2, Plbd2, Plcd1, Plec, Plekha8, Plekhg2, Plekhg5, Plekhg6, Plekhh3, Plgrkt, Plpp3, Plpp6, Plpp7, Plppr3, Plscr3, Plxdc2, Plxna1, Plxna4, Plxnc1, Pm20d2, Pml, Pmp22, Pms1, Pms2, Pnma2, Pnma8b, Pnpla6, Poc1b, Podxl, Podxl2, Poglut1, Pold3, Pole2, Poli, Poll, Polm, Polr1b, Polr1g, Polr2f, Polr3f, Polr3h, Pomgnt1, Pomgnt2, Pomk, Pomt2, Pon2, Pop1, Pot1b, Pou2af3, Ppcdc (PMID 33387578)
- Ppfia1, Ppfia4, Ppfibp2, Ppil1, Ppip5k2, Ppp1r14c, Ppp1r21, Ppp2r2b, Ppp2r3a, Ppp2r5a, Ppp2r5b, Ppp2r5d, Pramef8, Prdm8, Preb, Prelp, Prg4, Prickle1, Prickle4, Prima1, Prkaca, Prkcd, Prkch, Prkd3, Prkra, Procr, Prom2, Prorsd1, Pros1, Prp2l1, Prpf18, Prpsap1, Prr11, Prr14l, Prr15, Prr15l, Prr36, Prr5, Prss12, Prss23, Prss35, Prxl2b, Prxl2c, Psat1, Psd4, Psen2, Psenen, Pskh1, Psmb1, Psmc3ip, Psmc5, Pspc1, Pstpip1, Ptafr, Ptcd1, Ptger1, Ptgfrn, Ptgir, Ptgs1, Ptk7, Ptn, Ptpn3, Ptprf, Ptprj, Ptprn2, Ptprv, Ptprz1, Ptrh2, Ptx3, Pus7l, Pwwp3a, Pxylp1, Pycard, Pygo2, Pyurf, Qpctl, Qser1, Rab11b, Rab11fip2, Rab11fip4, Rab13, Rab19, Rab23, Rab33b, Rab35, Rab36, Rab3a, Rab3d, Rab3ip, Rab40b, Rab43, Rab6b, Rab7b, Rab9a, Rabep2, Rabepk, Rabif, Rabl2, Rad51, Rad51d, Ralb, Ralgds, Ralgps2, Ramp2, Rap1a, Rap1gds1, Rap2b, Rasl10b, Rasl11a, Rasl12, Rassf2, Rassf3, Raver2, Rbak, Rbbp6, Rbbp9, Rbl1, Rbl2, Rbm12b, Rbm20, Rbm4, Rbm43, Rbms2, Rbmx, Rbp1, Rbp4, Rcan3, Rcbtb1, Rcl1, Rcor1, Rcsd1, Reep1, Reep3, Reep4, Reep6, Retreg3, Rfc3, Rfesd, Rffl, Rflnb, Rft1, Rfx2, Rfxank, Rgcc, RGD1306474, Rgma, Rgs10, Rgs12, Rgs19, Rhbdl3 (PMID 33387578)
- Rhobtb1, Rhobtb2, Rhobtb3, Rhog, Rhoj, Ribc1, Rilp, Rimbp3, Rimklb, Rin2, Riox1, Riox2, Rmi1, Rmi2, Rnase4, Rnase6, Rnaseh1, Rnaseh2b, Rnf113a1, Rnf139, Rnf144a, Rnf145, Rnf152, Rnf168, Rnf180, Rnf214, Rnf217, Obi1, Rnf8, Rnpepl1, Rom1, Ropn1l, Rorc, Rpa3, Rpain, Rpgr, Rpgrip1l, Rpl22, Rpl22l1, Rpl23, Rpl24l1, Rpl28, Rpl30, Rpl36a, Rpl36al1, Rplp2, Rps11, Rps12, Rps14, Rps18, Rps27a, Rps5, Rps6, Rpsa, Rpusd2, Rrp1b, Rrp8, Rrs1, Rskr, Rspo1, Rsu1, RT1-DMb, RT1-M6-2, RT1-N2, RT1-N3, Rtkn, Rtl6, Rtl8a, Rtn1, Rtn2, Rtn4rl1, S100a13, S100a16, S100a8, S100z, S1pr2, Sacs, Sall2, Samd10, Samd14, Samd5, Sap25, Sap30bp, Sap30l, Sarm1, Saxo2, Sbk1, Sc5d, Scara5, Scarf2, Scd, Scd2, Scfd2, Scml2, Scn2a, Scn4b, Scoc, Scp2, Scrib, Scrn2, Scrn3, Sctr, Scube3, Scx, Sdhaf2, Sec14l2, Sec14l3, Sec14l4, Sec22a, Sec22c, Selenon, Sema3a, Sema3f, Sema3g, Sema4a, Sema4c, Sema4d, Sema4g, Sema6c, Sema6d, Senp8, Sephs1, Sephs2, Septin11, Septin5, Septin6, Septin8, Serf1, Sergef, Serinc5, Serpina9, Serpinb9, Sesn1, Sesn3, Setd3, Setd6, Setdb1, Setdb2, Setmar, Setx, Sfi1, Sfr1, Sft2d3, Sgcg, Sgo2, Sgsm2, Sgtb, Sh2b2, Sh2b3, Sh3bgrl (PMID 33387578)
- Sh3bgrl3, Sh3bp1, Mnmip1, Sh3glb2, Sh3kbp1, Sh3pxd2a, Sh3pxd2b, Sh3rf1, Sh3tc1, Sh3tc2, Sh3yl1, Shox2, Shroom2, Shroom4, Siah1, Sin3a, Sipa1, Sirpa, Siva1, Ska1, Slamf8, Slbp, Slc10a4, Slc10a5, Slc13a4, Slc14a1, Slc15a3, Slc16a13, Slc16a2, Slc16a4, Slc17a7, Slc19a2, Slc1a3, Slc1a7, Slc24a2, Slc25a2, Slc25a23, Slc25a24, Slc25a26, Slc25a35, Slc25a46, Slc26a1, Slc26a2, Slc27a1, Slc27a3, Slc29a1, Slc2a3, Slc2a5, Slc2a6, Slc30a6, Slc35a1, Slc35b2, Slc35b4, Slc35c1, Slc35d2, Slc35e3, Slc35f6, Slc36a4, Slc37a1, Slc37a3, Slc38a10, Slc38a6, Slc38a9, Slc39a10, Slc39a13, Slc39a3, Slc39a5, Slc39a9, Slc43a1, Slc44a2, Slc45a4, Slc46a3, Slc4a3, Slc4a8, Slc51a, Slc52a2, Slc6a6, Slc7a2, Slc7a4, Slc7a7, Slc7a8, Slc7a9, Slitrk5, Slitrk6, Slmap, Slx4ip, Smad2, Smad5, Smad6, Smap1, Smarca1, Smarcad1, Smarcal1, Smarcc1, Smarcc2, Smarcd2, Smc6, Smco1, Smim1, Smim12, Smim13, Smim15, Smim19, Smim22, Smim26, Smim8, Smo, Smtnl2, Smug1, Smyd1, Snai1, Snap29, Snapc5, Snapin, Sned1, Snhg11, Snip1, Snrnp25, Snrpb2, Snrpd1, Snrpe, Snrpf, Snupn, Snx19, Snx30, Sobp, Socs6, Sorbs2, Sorcs2, Sowahc, Sowahd, Sox12, Sox13, Sox7, Sp6, Spa17, Spaca5, Spaca6, Spacdr, Spag5, Spast, Spata13, Spata2, Spata33, Spata7, Spata9, Spats1, Spc25, Spcs1, Spef1 (PMID 33387578)
- Speg, Sphk1, Spin2a, Spint1, Spmip8, Sppl2a, Spr, Spsb1, Spsb4, Sptb, Sptssa, Sqle, Srd5a3, Srek1ip1, Srgap3, Srpk1, Srr, Ssbp4, Ssc5d, Ssh2, Sspn, St14, St3gal1, St3gal2, St3gal5, St6galnac4, Stard10, Stard4, Stard5, Stard6, Stard7, Stat5a, Stat5b, Stc1, Steap4, Stim2, Stimate, Stk16, Stk25, Stk26, Stk36, Stk38, Stmn1, Stmp1, Stn1, Stoml1, Stoml3, Strada, Strn, Stx2, Stx7, Stxbp4, Styx, Sumf2, Suox, Supt7l, Susd2, Susd3, Susd4, Svbp, Svip, Syce1l, Syce2, Syk, Synpo, Syt3, Syt7, Syt9, Sytl1, Sytl4, Szrd1, Szt2, Taco1, Tada3, Tagap, Tango2, Tas1r1, Tbc1d1, Tbc1d10c, Tbc1d14, Tbc1d16, Tbc1d30, Tbc1d4, Tbc1d7, Tbc1d8, Tbl1x, Tbl1xr1, Tbx20, Tbxa2r, Tceanc2, Tcf20, Tcf21, Tcf23, Tcf7, Tcf7l1, Tcp11l2, Tdrkh, Tead2, Tead4, Tecpr1, Tecpr2, Tecr, Tecrl2, Tefm, Tek, Tekt2, Tenm4, Tent5a, Tet1, Tet3, Tfap2a, Tfap4, Tfdp1, Tfdp2, Tfrc, Tgfb1, Tgfb1i1, Tgoln2, Thap11, Thap7, Thbs1, Them5, Themis2, Thoc3, Thra, Thyn1, Tiam1, Ticam2, Tigd5, Timd2, Timp3, Tirap, Tk1, Tkfc, Tlcd2, Tlcd3a, Tlcd4, Tle2, Tle6, Tlr3, Tlr5, Tlx1, Tm4sf5, Tm7sf2, Tm9sf2, Tmc8, Tmcc3, Tmem100, Slc38a12, Tmem120b (PMID 33387578)
- Tmem121, Tmem127, Tmem129, Tmem130, Tmem131l, Tlcd5, Tmem150b, Tmem151b, Tmem154, Tmem158, Tmem164, Tmem165, Tmem167a, Tmem169, Tmem170b, Tmem176a, Tmem177, Tmem178a, Tmem179, Tmem184b, Tmem184c, Tmem185a, Tmem186, Tmem198b, Tmem203, Tmem204, Tmem209, Tmem216, Tmem218, Tmem223, Tmem229b, Tmem240, Slc35d4, Tmem25, Tmem253, Tmem255b, Tmem260, Tmem263, Tmem267, Tmem37, Tmem38a, Tmem42, Tmem44, Tmem50b, Tmem51, Tmem53, Tmem60, Tmem67, Tmem69, Tmem70, Tmem97, Tmlhe, Tmod2, Tmpo, Tmprss6, Tmt1b, Tmtc3, Tmub1, Tnfaip8, Tnfaip8l1, Tnfrsf25, Tnfsf12, Tnfsf13, Tnfsf9, Tnik, Tnk1, Tnnc1, Tnnt2, Tnnt3, Tnr, Tnrc6b, Tns2, Tns4, Toe1, Tonsl, Topbp1, Tor1a, Tor4a, Tp53i11, Tp53i13, Tp53inp1, Tpbg, Tpra1, Tprkb, Tprn, Tradd, Ift54, Trak1, Tram1l1, Tram2, Trappc1, Trappc12, Trappc2, Trappc5, Trerf1, Triap1, Trib2, Trim11, Trim13, Trim23, Trim31, Trim34, Trim45, Trim47, Trim6, Trim62, Trim8, Tyw2, Trmt5, Trmt6, Ro60, Trpm5, Trpt1, Trpv4, Trpv6, Trub2, Tsacc, Tshz3, Tsku, Tspan13, Tspan14, Tspan17, Tspan18, Tspan3, Tspan33, Tspyl4, Tssk6, Tstd3, Ttbk2, Ttc22, Ttc33, Ttc5, Ttc8, Ttc9c, Tti1, Ttl, Ttll1, Ttll4, Tub, Tuba1c, Tubb4b, Tubgcp5, Tufm, Tusc2, Twf1, Twf2, Txlna, Txn2, Tyk2, Tysnd1 (PMID 33387578)
- Ube2a, Ube2d1, Ubn2, Ubtf, Ubxn8, Uchl3, Ucp2, Uevld, Ufm1, Ufsp1, Ugt8, Uhrf1, Ulk2, Unc119b, Unc50, Unc5cl, Ung, Uqcc4, Uri1, Uros, Usf3, Usp1, Usp29, Usp3, Usp35, Usp37, Usp43, Usp51, Usp6nl, Vamp1, Vamp5, Vamp7, Vangl1, Vangl2, Vars2, Vash1, Vash2, Vasn, Vcan, Vdac1, Vill, Vipas39, Vmac, Vrk3, Vstm2l, Vstm5, Vsx1, Vsx2, Vxn, Wasf3, Washc3, Wbp1l, Wdr18, Wdr19, Wdr24, Wdr53, Wdr5b, Wdr6, Wdr73, Wdr76, Dnaaf10, Wfdc2, Wipf1, Wnk2, Wnk4, Wnt2b, Wnt4, Wnt5a, Wrn, Wtap, Xiap, Xk, Xkr5, Xkr8, Xpc, Xrcc3, Xrcc6, Xylt2, Ybey, Yipf1, Ykt6, Ypel1, Ypel3, Ythdf2, Zbed3, Zbed4, Zbtb12, Zbtb14, Zbtb18, Zbtb25, Zbtb26, Zbtb3, Zbtb33, Zbtb34, Zbtb37, Zbtb39, Zbtb42, Zbtb44, Zbtb45, Zbtb46, Zbtb47, Zbtb5, Zbtb7c, Zbtb8a, Zbtb8b, Zbtb9, Zc3h12b, Zc3hav1l, Zcchc12, Zcchc14, Zcchc17, Zcchc24, Zcrb1, Zdbf2, Zdhhc12, Zdhhc15, Zdhhc2, Zdhhc21, Zdhhc22, Zdhhc24, Zdhhc6, Zfand4, Zfhx3, Zfp1, Zfp105, Zfp112, Zfp113, Zfp133, Zfp146, Zfp148, Zfp157, Zfp169, Zfp180, Zfp182, Zfp189, Zfp2, Zfp213, Zfp239, Zfp248, Zfp251, Zfp26, Zfp260, Zfp263, Zfp266, Zfp267, Zfp277, Zfp28, Zfp282, Zfp286a, Zfp287 (PMID 33387578)
- Zfp292, Zfp300, Zfp316, Zfp318, Zfp319, Zfp322a, Zfp324, Zfp329, Zfp354c, Zfp362, ZFP383, Zfp385b, Zfp386, Zfp395, Zfp397, Zfp398, Zfp41, Zfp418, Zfp420, Zfp422, Zfp423, Zfp444, Zfp455, Zfp46, Zfp467, Zfp472, Zfp503, Zfp512b, Zfp518b, Zfp52, Zfp524, Zfp560, Zfp580, Zfp597, Zfp606, Zfp61, Zfp617, Zfp623, Zfp629, Zfp637, Zfp639, Zfp64, Zfp646, Zfp647, Zfp652, Zfp655, Zfp667, Zfp668, Zfp68, Zfp687, Zfp689, Zfp691, Zfp697, Zfp7, Zfp703, Zfp709, Zfp709l1, Zfp74, Zfp770, Zfp775, Zfp780b, Zfp780b-ps1, Zfp786, Zfp799, Zfp839, Zfp846, Zfp865, Zfp870, Zfp879, Zfp9, Zfp90, Zfp93, Zfp94, Zfp951, Zfp954, Zfp955a, Zfp958, Zfpl1, Zfpm1, Zfta, Zfyve16, Zfyve28, Zfyve9, Zhx1, Zic4, Zik1, Zmat1, Zmat3, Zmpste24, Zmym3, Zmynd10, Zmynd19, Zmynd8, ZNF442, Znf48, Znf740, Znf846, Znhit2, Zranb3, Zscan2, Zscan20, Zscan22, Zup1, Zyg11b (PMID 33387578)
- Abcb10, Abcb4, Abhd14b, Abhd3, Abo, Acadm, Acot1, Acsl1, Actr1a, Acy1, Acyp1, Adam22, Add1, Adgrb1, Adgrf4, Adgrf5, Adgrl3, Adhfe1, Agap1, Agmat, Agpat3, Agpat4, Alas2, Aldh1a2, Aldh1l2, Aldh2, Aldh7a1, Amd1, Amfr, Ank1, Anp32e, Anxa4, Anxa7, Ap2a2, Apeh, Apob, Aqp4, Arhgap20, Arhgdig, Arhgef12, Arhgef15, Arhgef19, Arhgef28, Arhgef7, Arl2bp, Arpc1a, Arx, Asic1, Asrgl1, Atad2, Atp1b3, Atp6ap1, Atp6v0a4, Atp6v1c2, Atp6v1g3, B3galt6, B3gat1, Bace1, Bace2, Baz2b, Bcan, Bcar1, Begain, Bhmt2, Blm, Bmp6, Bnip3l, Bpifa1, Brd2, Brd4, Bri3, Brinp2, Bsnd, Btbd1, Btg3, C1qtnf4, Calca, Capn6, Alx1, Cav2, Ccl19, Ccl22, Ccnb2, Ccni, Cd36, Cdc25b, Cdc34, Cdh1, Cdh11, Cdk13, Cdx1, Celf1, Celf2, Cenpb, Cgnl1, Chfr, Clasp1, Cldn5, Clic4, Cln8, Cmas, Cmtm8, Cngb1, Cobl, Coq2, Cox11, Cpne5, Cpz, Crot, Cryz, Cs, Csf1, Ctf1, Ctsb, Cux1, Cux2, Cuzd1, Cyba, Cyc1, Cyp17a1, Dap, Dcaf10, Dclk2, Dclk3, Dcun1d1, Ddb1, Ddx25, Dennd1a, Dennd5a, Dhfr, Dhrs11, Dhrs3, Dhx40, Dipk1b, Dlk2, Dmac2l, Dmgdh, Dmrt2, Dnajb5, Dnajb6, Dnajc1, Dock3, Dpep2, Dpp9, Dpt, Drap1, Dynll1, Dyrk3, Eaf1, Eci1 (PMID 22061828)
- Vopp1, Eef1a1, Eef1e1, Eef2, Efnb1, Efs, Egfl6, Egfl7, Ehd1, Eif2ak1, Elavl1, Elavl3, Ell2, Eloa, Emb, Emilin2, Eps15, Eps8l2, Erg, Ermp1, Fam117a, Fbxl3, Fbxo9, Fgb, Fgf8, Fkbp14, Fkbp8, Flt1, Fmod, Fn3krp, Ncs1, Fxyd4, Fzr1, Gabrd, Galnt18, Galnt2, Galnt7, Gast, Gata1, Gata6, Gcgr, Gcnt3, Gda, Gdf1, Gdf15, Ggn, Ghsr, Gli3, Gnat1, Golph3, Gpam, Gpbp1, Gpr176, Gpx4, Grsf1, Gsg1l, Gsta3, Gucy1b2, H6pd, Haao, Hadhb, Hal, Hapln4, Hbs1l, Hccs, Hcn2, Hcn3, Hgs, Hif1a, Hivep3, Hk1, Hmga2, Hoxb7, Hoxd3, Hpca, Hpcal1, Hrg, Hs3st6, Hsd11b2, Hspa12b, Hspa4l, Hspb6, Hspbp1, Htr1d, Ifnar1, Ift57, Igfbp5, Igfbp6, Il12a, Ildr1, Ina, Incenp, Inpp5j, Ints6, Ip6k1, Irx1, Itih3, Itsn1, Ivl, Jam2, Jtb, Kat2b, Kcnab1, Kcnc1, Kcnc3, Kcng2, Kcnh6, Kcnj13, Kcnk2, Kif12, Kif18a, Kif1a, Kif3a, Kif5a, Kifap3, Kit, Kitlg, Klc3, Klf11, Klhl40, Klhl42, Klhl7, Kpna1, Kptn, Krt23, Krt7, Large2, Lgals8, Lgi3, Lhb, Lhx1, Lhx3, Lin7b, Lnx1, Loxl1, Lratd2, Lsm12, Macrod1, Maged1, Magi3, Map1lc3a, Map2k3, Map6, Mapk8ip1, Mapkap1, Marchf3, Masp2, Mast2, Mast3, Mast4 (PMID 22061828)
- Mbl1, Mc5r, Med16, Mef2d, Mep1b, Metrnl, Mettl9, Mgat5, Mif, Mllt6, Mmp19, Mmp23, Morf4l1, Mpc2, Mpped2, Mrpl37, Ms4a2, Msi1, Msra, Msto1, Mt2, Fam89b, Muc1, Mxi1, Mybl2, Myh13, Myh7, Myo1b, Myo5b, Myoc, Napg, Nav2, Ncald, Ndufa3, Ndufa5, Nectin4, Nedd4l, Nek7, Nenf, Nfe2l1, Nfic, Nfyc, Nit1, Nkiras1, Nlrp6, Nmt2, Nnmt, Nos1ap, Npffr1, Nphs1, Nptxr, Npvf, Nr4a3, Nrsn2, Nsa2, Nt5e, Nt5m, Nudt4, Nup210, Odf2, Ogdh, Olfm1, Olig1, Ormdl3, Otud1, Otud7a, P2rx3, Pabpc1, Pabpn1, Palm2akap2, Paqr9, Parvb, Pcbp4, Pck2, Pcyt1b, Pdcd6ip, Pde4c, Pde9a, Pdgfrl, Pdk3, Peg3, Per2, Pgr, Phkb, Pi16, Pi4kb, Pip4k2a, Pip5k1a, Pkd2, Pklr, Plac9, Plce1, Plcl2, Plxnb1, Plxnd1, Podn, Pole3, Polg, Polr2i, Pou3f3, Ppm1a, Ppp1cb, Ppp1r13b, Ppp1r16a, Ppp1r1a, Ppp1r1b, Ppp1r2, Ppp1r3d, Ppp1r9a, Prdm2, Prh1, Prkaa1, Prlh, Prlr, Prnp, Prr12, Prrt1, Prss22, Psg19, Psmc4, Psmd13, Psmd9, Ptdss2, Ptges, Ptpru, Pxk, Pycr3, Pzp2, Rab10, Rab17, Rab25, Rab34, Rab3b, Rab6a, Rab8b, Rad23a, Ralbp1, Rapgef3, Rapsn, Rara, Rasd2, Rasip1, Rbm15b, Rcan2, Rem2, Retreg1, Rexo1, Rhag, Rhcg, Rhd (PMID 22061828)
- Riok3, Rnf126, Rnf38, Rnf43, Rnf5, Rps6ka6, Rpusd3, Rundc3a, Rxra, Ryk, Ryr2, S100a1, Sbspon, Scmh1, Scrg1, Sdc3, Sec14l1, Sec61a1, Sec62, Serinc3, Serpina12, Serpinb1a, Serping1, Sfxn3, Sgca, Sgta, Shank1, Shc2, Sim1, Sipa1l3, Six5, Slc11a2, Slc13a1, Slc16a1, Slc16a10, Slc16a6, Slc18a1, Slc1a5, Slc22a17, Slc22a2, Slc25a21, Slc25a51, Slc26a4, Slc29a2, Slc30a9, Slc38a5, Slc44a1, Slc4a1, Slc6a17, Slc7a10, Slco2b1, Slit2, Slit3, Smox, Smpx, Sncb, Sord, Sox11, Sox6, Sp3, Spata20, Spry4, Spta1, Ssbp3, Ssc4d, St6gal1, Stk39, Stk40, Stxbp1, Sumo3, Sycp3, Synj2bp, Syt15, Syt8, Tacr1, Taf13, Taldo1, Tcea3, Tdrd7, Tent5b, Tfip11, Tgm2, Tmcc2, Tmem33, Tmf1, Tnfrsf11a, Tpst1, Trak2, Trim16, Tsg101, Tsn, Tspan8, Tspo, Tspyl1, Ttyh1, Ttyh3, Tyms, U2af2, Ube2c, Ube2h, Ube2j1, Ube2o, Ube2r2, Ubqln1, Ufd1, Ulk1, Upf3a, Usp11, Slc22a28, Vamp3, Vars1, Vav2, Vgf, Wbp1, Wdr26, Wdtc1, Wipi1, Wnk1, Wscd1, Wt1, Xpo7, Yy1, Zdhhc4, Zfand3, Zfp598, Zfp706, Zranb2, Zscan10, Zswim5 (PMID 22061828)
- Aldh1a1, Calb1, Egf, G6pc1, Ghr, Klk1b3, Nphs2, Oat, Slc22a1, Slco1a1, Timp1 (PMID 18289764)
- Cltrn, Hnf1a, Hnf1b, Slc5a1, Slc5a2, Slc6a18 (PMID 18656965)
- ABCB1, Akt1, Gstp1, Selenbp1, Sod1 (PMID 20623750)
- Cyp3a2, Gsta2, Klk1, Sult1a1, Ugt1a1 (PMID 20849911)
- Atp5f1d, Cryab, Grina, Limk1 (PMID 15350274)
- Gadd45a, Map3k12, Psmb4, Vim (PMID 18172885)
- Slc22a6, Slc22a8 (PMID 19967075)
- Aqp2 (PMID 25339697)
- Bcl2 (PMID 38056816)
- Cat (PMID 11033412)
- Nfe2l2 (PMID 30458643)
- Ptgis (PMID 19491382)

Gentamicins results in increased expression of protein:
- Anxa1, Aprt, Arcn1, Arpc2, Bub3, Cct2, Cct3, Cct6a, Cmbl, Ddx19a, Dlst, Dpysl2, Eef2, Eif3h, Eml2, Eno1, Ezr, G6pd, Gmps, Hmgb1, Hpd, Kars1, Lmna, Lonp1, Lrpap1, Lrpprc, Msn, Pa2g4, Pcbp1, Pnp, Pter, Rdx, Rpia, Rtraf, Sars1, Septin2, Serpinb1a, Snx6, Srsf3, Suclg2, Umps, Vdac1, Yars1 (PMID 22061828)
- Abcc2, Abcc4, Abcg2, Slc22a1, Slc22a12 (PMID 29460972)
- B2m, Casp3, Clu, Cst3, Lrp2 (PMID 26779593)
- Coro1a, Cygb, Ldhd, Ndrg1, Rbp4 (PMID 21081137)
- Casr, Scnn1a, Scnn1b, Scnn1g (PMID 16850027)
- Ccl2, Icam1, Tgfb1 (PMID 16401625)
- Cd44, Pcna, Spp1 (PMID 11231351)
- Ednrb, Grin1, Grin2c (PMID 15200423)
- Hsp90b1, Hspa5, Xbp1 (PMID 17567590)
- Jun, Nos2 (PMID 15936777)
- Lcn2, Vim (PMID 20118187)
- Mpo, Tp53 (PMID 31628940)
- Nos3, Vegfa (PMID 14986132)
- Agt (PMID 12495276)
- Bax (PMID 19698708)
- Edn1 (PMID 10607017)
- Fas (PMID 28116922)
- Havcr1 (PMID 17934191)
- Hspa8 (PMID 7853850)
- Il1b (PMID 30368989)
- Ldha (PMID 38056816)
- Mapk14 (PMID 16751989)
- Ptgs2 (PMID 18842672)
- Pthlh (PMID 15728788)
- Rela (PMID 16925772)
- Ren (PMID 8160791)
- Serpinh1 (PMID 9741354)
- Tnf (PMID 17132701)

Gentamicins results in decreased expression of protein:
- Aco2, Acot1, Actr1a, Akr1c13, Akr1c3l1, Aldh2, Aldh6a1, Bckdha, Cpq, Csad, Dcxr, Dnm2, Ech1, Ehd1, Ephx2, Galm, Gamt, Glud1, Gpx3, Gsn, Gsta4, Hnrnpa3, Idh3b, Mat2a, Ndufa10l1, Ndufs2, Nit1, Nit2, Oat, Pc, Pccb, Pdcd6ip, Pgm1, Prdx1, Pyroxd2, Taldo1, Tpmt, Tufm, Upb1 (PMID 22061828)
- Ccl11, Ccl2, Ccl7, Csf2, Cxcl1, Cxcl10, Cxcl2, Ifng, Il10, Il12a, Il12b, Il13, Il1a, Il1b, Il5, Tgfb1, Tnf, Tnfsf11, Vcam1, Vegfa (PMID 25051504)
- Acmsd, Acsm3, Acy1, Agmat, Akr7a3, Cat, Dao, Gatm, Gldc, Gpx1, Hsf1, Kyat1, Msra, Pck1 (PMID 21081137)
- Aqp1, Slc22a6, Slc22a8, Slc4a4, Slc9a3 (PMID 19967075)
- Abcc4, Slc47a1 (PMID 39041788)
- Nfe2l2, Sirt1 (PMID 38166460)
- Alb (PMID 28116922)
